Organism: Homo sapiens
Source: PhosphoSitePlus kinase-substrate dataset
Notation: residue and position, then seven residues on each side, with modifiable residues in lower case

Substrates (9):
- MYL2 (myosin light chain 2): Y118 kGVLKADyVREMLtT (in vivo and in vitro)
- H3C1 (H3 clustered histone 1): T11 kQtArkstGGkAPrk in Histone (in vivo and in vitro)
- MDM2 (MDM2 proto-oncogene): T351 kAkLENstQAEEGFD (in vitro); S166 SsRRRAIsEtEENsD (in vitro)
- BUB3 (BUB3 mitotic checkpoint protein): Y207 EGRVAVEyLDPsPEV (in vivo and in vitro)
- AKT1S1 (AKT1 substrate 1): S203 KRtEARssDEENGPP in PRAS (in vivo and in vitro); S202 EKRtEARssDEENGP in PRAS (in vivo and in vitro)
- SNAP23 (synaptosome associated protein 23): S95 NRTkNFEsGkAykTt in SNAP-25 (in vivo and in vitro)
- RBBP8 (RB binding protein 8, endonuclease): T126 ELMNERNtLQEENKK in CtIP_N (in vivo and in vitro)
- STAT3 (signal transducer and activator of transcription 3): Y705 DPGsAAPyLktKFIC (in vitro); Y705 DPGsAAPyLktKFIC (in vivo and in vitro)
- SREBF1 (sterol regulatory element binding transcription factor 1): T59 AGSGAGGtDPAsPDT (in vitro)

Kinase: PKM (pyruvate kinase M1/2)
